Isopentenyl diphosphate biosynthesis via DXP pathway in Shewanella pealeana (strain ATCC 700345 / ANG-SQ1)

Class: Isoprenoid biosynthesis

Sub-pathway: isopentenyl diphosphate from 1-deoxy-D-xylulose 5-phosphate
Step 1 of 6: 1-deoxy-D-xylulose 5-phosphate reductoisomerase, gene dxr (Spea_2879), UniProt A8H6L0, EC 1.1.1.267
  1-deoxy-D-xylulose 5-phosphate + NADPH + H(+) => 2-C-methyl-D-erythritol 4-phosphate + NADP(+) [RHEA:13717]
  Cofactors: Mg(2+), Mn(2+)
  Evidence for the pathway: by sequence model
Step 2 of 6: 2-C-methyl-D-erythritol 4-phosphate cytidylyltransferase, gene ispD (Spea_1187), UniProt A8H1S7, EC 2.7.7.60
  2-C-methyl-D-erythritol 4-phosphate + CTP + H(+) = 4-CDP-2-C-methyl-D-erythritol + diphosphate [RHEA:13429]
  Evidence for the pathway: by sequence model
Step 3 of 6: 4-diphosphocytidyl-2-C-methyl-D-erythritol kinase, gene ispE (Spea_3129), UniProt A8H7A8, EC 2.7.1.148
  4-CDP-2-C-methyl-D-erythritol + ATP = 4-CDP-2-C-methyl-D-erythritol 2-phosphate + ADP + H(+) [RHEA:18437]
  Evidence for the pathway: by sequence model
Step 4 of 6: 2-C-methyl-D-erythritol 2,4-cyclodiphosphate synthase, gene ispF (Spea_1188), UniProt A8H1S8, EC 4.6.1.12
  4-CDP-2-C-methyl-D-erythritol 2-phosphate = 2-C-methyl-D-erythritol 2,4-cyclic diphosphate + CMP [RHEA:23864]
  Cofactors: a divalent metal cation
  Function: Involved in the biosynthesis of isopentenyl diphosphate (IPP) and dimethylallyl diphosphate (DMAPP), two major building blocks of isoprenoid compounds. Catalyzes the conversion of 4-diphosphocytidyl-2-C-methyl-D-erythritol 2-phosphate (CDP-ME2P) to 2-C-methyl-D-erythritol 2,4-cyclodiphosphate (ME-CPP) with a corresponding release of cytidine 5-monophosphate (CMP).
  Evidence for the pathway: by sequence model
Step 5 of 6: 4-hydroxy-3-methylbut-2-en-1-yl diphosphate synthase (flavodoxin), gene ispG (Spea_1305), UniProt A8H245, EC 1.17.7.3
  (2E)-4-hydroxy-3-methylbut-2-enyl diphosphate + oxidized [flavodoxin] + H2O + 2 H(+) = 2-C-methyl-D-erythritol 2,4-cyclic diphosphate + reduced [flavodoxin] [RHEA:43604]
  Cofactors: [4Fe-4S] cluster
  Function: Converts 2C-methyl-D-erythritol 2,4-cyclodiphosphate (ME-2,4cPP) into 1-hydroxy-2-methyl-2-(E)-butenyl 4-diphosphate.
  Evidence for the pathway: by sequence model
Step 6 of 6: 4-hydroxy-3-methylbut-2-enyl diphosphate reductase, gene ispH (Spea_1086), UniProt A8H1H6, EC 1.17.7.4
  isopentenyl diphosphate + 2 oxidized [2Fe-2S]-[ferredoxin] + H2O = (2E)-4-hydroxy-3-methylbut-2-enyl diphosphate + 2 reduced [2Fe-2S]-[ferredoxin] + 2 H(+) [RHEA:24488]
  dimethylallyl diphosphate + 2 oxidized [2Fe-2S]-[ferredoxin] + H2O = (2E)-4-hydroxy-3-methylbut-2-enyl diphosphate + 2 reduced [2Fe-2S]-[ferredoxin] + 2 H(+) [RHEA:24825]
  Cofactors: [4Fe-4S] cluster
  Function: Catalyzes the conversion of 1-hydroxy-2-methyl-2-(E)-butenyl 4-diphosphate (HMBPP) into a mixture of isopentenyl diphosphate (IPP) and dimethylallyl diphosphate (DMAPP). Acts in the terminal step of the DOXP/MEP pathway for isoprenoid precursor biosynthesis.
  Evidence for the pathway: by sequence model
